Reaction: NADH (MNXM10) + (11Z)-eicosenoate (MNXM1107952) = neoabietadienal (MNXM165010) + NAD(+) (MNXM8) + H2O (WATER)
Not balanced or not checked.
Compounds:
- NADH (MNXM10; chebi:57945), C21H27N7O14P2, charge -2, SMILES NC(=O)C1=CN([C@@H]2O[C@H](COP(=O)([O-])OP(=O)([O-])OC[C@H]3O[C@@H](N4C=NC5=C4N=CN=C5N)[C@H](O)[C@@H]3O)[C@@H](O)[C@H]2O)C=CC1
- (11Z)-eicosenoate (MNXM1107952; chebi:32426), C20H37O2, charge -1, SMILES CCCCCCCC/C=C\CCCCCCCCCC(=O)[O-]
- neoabietadienal (MNXM165010; metacycM:CPD-8711), C20H30O, charge 0, SMILES CC(C)=C1C=C2CCC3[C@](C)(CCC[C@@]3(C)C=O)[C@H]2CC1
- NAD(+) (MNXM8; chebi:57540), C21H26N7O14P2, charge -1, SMILES NC(=O)C1=CC=C[N+]([C@@H]2O[C@H](COP(=O)([O-])OP(=O)([O-])OC[C@H]3O[C@@H](N4C=NC5=C4N=CN=C5N)[C@H](O)[C@@H]3O)[C@@H](O)[C@H]2O)=C1
- H2O (WATER; mnx:WATER), H2O, charge 0, SMILES [H]O[H]

The same reaction in each source database:
- ModelSEED: H2O + NAD + 6 H+ + neoabietadienal = NADH + Icosenoic acid

Names: aldehyde dehydrogenase [NAD(P)+]; ALDEHYDE-DEHYDROGENASE-NADORNOP+-RXN.c.metaexp.CPD-12189_CPD-8711_NAD_NADH; ALDH; aldehyde:NAD(P)+ oxidoreductase; aldehyde dehydrogenase [NAD(P)(+)]
EC numbers: 1.2.1.5 (aldehyde dehydrogenase [NAD(P)(+)])
Source identifiers: ModelSEED rxn36421
MetaNetX MNXR181738
